Zmpste24 (MGI:MGI:1890508)
GO-CAM causal activity model. Organism: Mus musculus.

Annotated activities:
- Zmpste24 has double-stranded DNA binding [PMID 23117660]
- Zmpste24 has endopeptidase activity [PMID 17652517]
- Zmpste24 has metalloendopeptidase activity [PMID 11399759]
- Zmpste24 acts causally upstream of or within DNA repair [PMID 21746928]
- Zmpste24 acts causally upstream of or within regulation of fibroblast proliferation [PMID 16079796]
- Zmpste24 acts causally upstream of or within DNA damage response [PMID 16079796]
- Zmpste24 acts causally upstream of or within regulation of TOR signaling [PMID 18443001]
- Zmpste24 acts causally upstream of or within regulation of DNA damage response, signal transduction by p53 class mediator [PMID 21522133]
- Zmpste24 acts causally upstream of or within regulation of blood circulation [PMID 18443001]
- Zmpste24 acts causally upstream of or within ventricular cardiac muscle tissue development [PMID 27799555]
- Zmpste24 acts causally upstream of or within lipid metabolic process [PMID 11923874]
- Zmpste24 acts causally upstream of or within cardiac muscle cell development [PMID 11923874]
- Zmpste24 acts causally upstream of or within growth plate cartilage development [PMID 11923874]
- Zmpste24 acts causally upstream of or within bone mineralization [PMID 23686339]
- Zmpste24 acts causally upstream of or within chromatin organization [PMID 16079796, PMID 20961378]
- Zmpste24 acts causally upstream of or within regulation of autophagy [PMID 18443001]
- Zmpste24 acts causally upstream of or within liver development [PMID 23117660]
- Zmpste24 acts causally upstream of or within nuclear envelope organization [PMID 20961378]
- Zmpste24 acts causally upstream of or within CAMKK-AMPK signaling cascade [PMID 18443001]
- Zmpste24 acts causally upstream of or within regulation of heart contraction [PMID 27799555]
- Zmpste24 acts causally upstream of or within multicellular organism growth [PMID 11923874]
- Zmpste24 acts causally upstream of or within regulation of defense response to virus [PMID 28246125]
- Zmpste24 acts causally upstream of or within cellular response to gamma radiation [PMID 15980864]
- Zmpste24 acts causally upstream of or within adult walking behavior [PMID 11923874]
- Zmpste24 acts causally upstream of or within regulation of ventricular cardiac muscle cell membrane repolarization [PMID 27799555]
- Zmpste24 acts causally upstream of or within neuromuscular process [PMID 11923874]
- Zmpste24 acts causally upstream of or within calcium ion import into sarcoplasmic reticulum [PMID 27799555]
- Zmpste24 acts causally upstream of or within regulation of stress-activated protein kinase signaling cascade [PMID 16079796]
- Zmpste24 acts causally upstream of or within prenylated protein catabolic process [PMID 11399759]
- Zmpste24 acts causally upstream of or within determination of adult lifespan [PMID 27799555]
- Zmpste24 acts causally upstream of or within regulation of lipid metabolic process [PMID 18443001]
- Zmpste24 acts causally upstream of or within inflammatory cell apoptotic process [PMID 11923874]
- Zmpste24 acts causally upstream of or within cardiac conduction [PMID 27799555]
- Zmpste24 acts causally upstream of or within epigenetic regulation of gene expression [PMID 20961378]
- Zmpste24 acts causally upstream of or within regulation of termination of RNA polymerase I transcription [PMID 20961378]
- Zmpste24 acts causally upstream of or within kidney morphogenesis [PMID 11923874]
- Zmpste24 acts causally upstream of or within chromosome organization [PMID 15980864]
- Zmpste24 acts causally upstream of or within protein processing [PMID 11923874]
- Zmpste24 acts causally upstream of or within regulation of cellular senescence [PMID 23686339]
- Zmpste24 acts causally upstream of or within negative regulation of gene expression [PMID 23117660]
- Zmpste24 acts causally upstream of or within epidermis development [PMID 11923874]
- Zmpste24 acts causally upstream of or within cardiac ventricle development [PMID 11923874]
- Zmpste24 acts causally upstream of or within maintenance of rDNA [PMID 20961378]
- Zmpste24 acts causally upstream of or within regulation of RNA polymerase II regulatory region sequence-specific DNA binding [PMID 15980864]
- Zmpste24 acts causally upstream of or within negative regulation of miRNA processing [PMID 21522133]
- Zmpste24 acts causally upstream of or within regulation of bone mineralization [PMID 23695662]
- Zmpste24 acts causally upstream of or within regulation of hormone metabolic process [PMID 18443001]
- Zmpste24 acts causally upstream of or within regulation of glucose metabolic process [PMID 18443001]
- Zmpste24 acts causally upstream of or within regulation of mitotic cell cycle DNA replication [PMID 15980864]
- Zmpste24 acts causally upstream of or within thymus development [PMID 11923874]
- Zmpste24 acts causally upstream of or within hair follicle development [PMID 11923874]
- Zmpste24 acts causally upstream of or within regulation of cell shape [PMID 16079796]
- Zmpste24 acts causally upstream of or within heart morphogenesis [PMID 11923874]
- Zmpste24 acts causally upstream of or within regulation of multicellular organism growth [PMID 23695662]
- Zmpste24 acts causally upstream of or within nucleus organization [PMID 16079796]
- Zmpste24 acts causally upstream of or within response to DNA damage checkpoint signaling [PMID 15980864]
- Zmpste24 acts causally upstream of or within regulation of mitotic cell cycle [PMID 16079796]
- Zmpste24 acts causally upstream of or within positive regulation of gene expression [PMID 27498005]
- Zmpste24 acts causally upstream of or within positive regulation of gene expression via chromosomal CpG island demethylation [PMID 20961378]
- Zmpste24 acts causally upstream of or within regulation of DNA-templated transcription [PMID 20961378]
Other statements:
- Zmpste24 (located in membrane) [PMID 11399759]
- Zmpste24 (located in nuclear envelope) [PMID 15980864]
- Zmpste24 (part of protein-containing complex) [PMID 28246125]